MNXR175572: MOFECP-RXN.c

Reaction: H2 + Oxidized-nitrogen-reductases + 2 NH4(+) = N2 + Reduced-nitrogen-reductases
Not balanced or not checked.

The same reaction in each source database:
- ModelSEED rxn20205 (MOFECP-RXN.c): 8 H+ + N2 + Reduced-nitrogen-reductases = 2 NH3 + H2 + Oxidized-nitrogen-reductases
